Vdac2 (MGI:MGI:106915)
Organism: Mus musculus
Type: Gene Ontology causal activity model

Annotated activities:
- Vdac2 has protein binding; input Spata33 [physical interaction: PMID 34446558]
Other statements:
- Vdac2 (located in mitochondrial inner membrane) [high throughput direct assay: PMID 12865426]
- Vdac2 (located in mitochondrion (part of brain)) [high throughput direct assay: PMID 14651853]
- Vdac2 (located in mitochondrion (part of heart)) [high throughput direct assay: PMID 14651853]
- Vdac2 (located in mitochondrion (part of liver)) [high throughput direct assay: PMID 14651853]
- Vdac2 (located in mitochondrion (part of metanephros)) [high throughput direct assay: PMID 14651853]
- Vdac2 (located in mitochondrion) [high throughput direct assay: PMID 18614015]